Reaction: UDP (MNXM1102128) + Gomphrenin-I (MNXM1372475) + H(+) (MNXM1) = UDP-alpha-D-glucose (MNXM1364019) + Betanidin (MNXM1371738)
Mass and charge balanced.
Compounds:
- UDP (MNXM1102128; chebi:58223), C9H11N2O12P2, charge -3, SMILES O=C1C=CN([C@@H]2O[C@H](COP(=O)([O-])OP(=O)([O-])[O-])[C@@H](O)[C@H]2O)C(=O)N1
- Gomphrenin-I (MNXM1372475; seedM:cpd05451), C24H24N2O13, charge -2, SMILES O=C([O-])C1=N[C@H](C(=O)[O-])CC(C/C=[N+]2/C3=CC(O[C@@H]4O[C@H](CO)[C@@H](O)[C@H](O)[C@H]4O)=C(O)C=C3C[C@H]2C(=O)[O-])=C1
- H(+) (MNXM1; mnx:PROTON), H, charge 1, SMILES [H+]
- UDP-alpha-D-glucose (MNXM1364019; chebi:58885), C15H22N2O17P2, charge -2, SMILES O=C1C=CN([C@@H]2O[C@H](COP(=O)([O-])OP(=O)([O-])O[C@H]3O[C@H](CO)[C@@H](O)[C@H](O)[C@H]3O)[C@@H](O)[C@H]2O)C(=O)N1
- Betanidin (MNXM1371738; seedM:cpd05446), C18H14N2O8, charge -2, SMILES O=C([O-])C1=N[C@H](C(=O)[O-])CC(C/C=[N+]2/C3=CC(O)=C(O)C=C3C[C@H]2C(=O)[O-])=C1

The same reaction in each source database:
- ModelSEED: UDP-glucose + Betanidin = UDP + Gomphrenin-I
- ModelSEED: Betanidin + UDP-GLUCOSE = UDP + Gomphrenin-I

Names: UDP-glucose:betanidin 6-O-beta-D-glucosyltransferase; R08830; RXN-8480.c
EC numbers: 2.4.1.-
Source identifiers: ModelSEED rxn13960, ModelSEED rxn24957
MetaNetX MNXR198262
